Organism: Bacillus cereus (strain B4264)

Sub-pathway: deamido-NAD(+) from nicotinate D-ribonucleotide
Step 1 of 1: Probable nicotinate-nucleotide adenylyltransferase, gene nadD (BCB4264_A4452), UniProt B7HCV9, EC 2.7.7.18
  nicotinate beta-D-ribonucleotide + ATP + H(+) = deamido-NAD(+) + diphosphate [RHEA:22860]
  Function: Catalyzes the reversible adenylation of nicotinate mononucleotide (NaMN) to nicotinic acid adenine dinucleotide (NaAD).
  Evidence for the pathway: by sequence model

Sub-pathway: NAD(+) from deamido-NAD(+) (ammonia route)
Step 1 of 1: NH(3)-dependent NAD(+) synthetase, gene nadE (BCB4264_A2000), UniProt B7HJC1, EC 6.3.1.5
  deamido-NAD(+) + NH4(+) + ATP = AMP + diphosphate + NAD(+) + H(+) [RHEA:21188]
  Function: Catalyzes the ATP-dependent amidation of deamido-NAD to form NAD. Uses ammonia as a nitrogen source.
  Evidence for the pathway: by sequence model

Sub-pathway: quinolinate from iminoaspartate
Step 1 of 1: Quinolinate synthase, gene nadA (BCB4264_A4546), UniProt B7HE61, EC 2.5.1.72
  iminosuccinate + dihydroxyacetone phosphate => quinolinate + phosphate + 2 H2O + H(+) [RHEA:25888]
  Cofactors: [4Fe-4S] cluster
  Location: Cytoplasm
  Function: Catalyzes the condensation of iminoaspartate with dihydroxyacetone phosphate to form quinolinate.
  Evidence for the pathway: by sequence model

Pathway: NAD(+) biosynthesis (cofactor biosynthesis) in Bacillus cereus (strain B4264).
